ARHGAP35
Type: protein
Organism: Homo sapiens
Identifier: Q9NRY4
Protein name: Rho GTPase-activating protein 35

Curated causal relations that act on it:
1. SRC (Proto-oncogene tyrosine-protein kinase Src) up-regulates ARHGAP35 by phosphorylation at Tyr1105 (RNEEENIySVPHDST).
  Evidence (PMID 9819392; Homo sapiens): Phosphorylation of y1105, but not the minor site, was modulated in vivo to a greater extent by overexpression of c-src than by the egf receptor and was efficiently catalyzed by c-src in vitro. Mutation of y1105 from tyr to phe resulted in complete loss of p-tyr-dependent complex formation, indicating that p-y1105 was the sole p-tyr residue mediating binding to p120
2. PTPRZ1 (Receptor-type tyrosine-protein phosphatase zeta) down-regulates the activity of ARHGAP35 by dephosphorylation at Tyr1105 (RNEEENIySVPHDST).
  Evidence (PMID 16513268; Mus musculus, hippocampus): Protein tyrosine phosphatase receptor type Z is involved in hippocampus-dependent memory formation through dephosphorylation at Y1105 on p190 RhoGAP  Furthermore, Ptprz selectively dephosphorylated pY1105 of p190 RhoGAP in vitro, and the tyrosine phosphorylation at Y1105 controls p190 RhoGAP activity in vivo.
3. ROCK1 (Rho-associated protein kinase 1) down-regulates ARHGAP35 by phosphorylation at Ser1236 (PKPKPRPsITKATWE), Ser1150 (LERGRKVsIVSKPVL).
  Evidence (PMID 19103606; Homo sapiens, muscle, smooth muscle): Here we show that rho-kinase, an effector of rhoa, phosphorylated p190a rhogap at ser1150 and attenuated p190a rhogap activity in cos7 cells
  Evidence (PMID 19103606; Homo sapiens, muscle, smooth muscle): Rho-kinase, an effector of rhoa, phosphorylated p190a rhogap at ser(1150) and attenuated p190a rhogap activity in cos7 cells.
4. ROCK1 (Rho-associated protein kinase 1) down-regulates the activity of ARHGAP35 by phosphorylation at Ser1150 (LERGRKVsIVSKPVL), Ser1236 (PKPKPRPsITKATWE), Thr1226 (LRSLRRNtKKPKPKP).
  Evidence (PMID 19103606; Chlorocebus aethiops, COS-7 cell): these results indicate that Rho-kinase can phosphorylate p190A RhoGAP at Ser1150 in COS7 cells. Similarly, the immunoblot analysis, through the use of the anti-p190A RhoGAP-pT1226 and -pS1236 antibodies, revealed that Rho-kinase can phosphorylate p190A RhoGAP at Thr1226 and Ser1236 in COS7 cells
5. TRIM65 (E3 ubiquitin-protein ligase TRIM65) destabilizes ARHGAP35 by polyubiquitination.
  Evidence (PMID 31332286; Homo sapiens, KM-12 cell): Ubiquitin ligase TRIM65 promotes colorectal cancer metastasis by targeting ARHGAP35 for protein degradation